CES4A (Homo sapiens): relations recorded in HumanCyc
The pairs below are inferred automatically from reactions and complexes. Any citations are for those, not for the pair itself.

CES4A catalyses a step that precedes the step catalysed by ACSBG1; ACSBG2; ACSL1 [PMID 10548543]; ADH7; HSD17B6; RBP4 [PMID 2444024]; RDH16 [PMID 9677409]; SDR16C5 [PMID 18926804]; SLC27A2 [PMID 10198260]; SULT1C3; SULT1E1.
CES4A controls consumption of (-)-methyl jasmonate; Benzyl-6-hydroxy-2-cyclohexene-on-oyl; all-trans-retinyl palmitate; carboxylic ester; methyl (indol-3-yl)acetate; methyl salicylate.
CES4A controls production of alcohol; benzyl alcohol; carboxylic acid anion; hexadecanoate; indole-3-acetate; jasmonate(1-); methanol; retinol; salicyl alcohol; salicylate.